Automatic matches of the figure's words to Homo sapiens gene names (unchecked): LAP, ATG7, MYD88, IRF7

Caption: Nucleic acids encounter TLRs in endosomes after uptake from the extracellular milieu. Depending on the method of delivery into the cell (e.g. in an immune complex, as oligonucleotides, or encapsulated in a viral particle), nucleic acids may reach distinct endosomes with unique signaling properties. Early and late endosomes are spatially and temporally distinct from one another. TLR9 signaling from late endosomes leads to activation of NF-κB transcription factors and induction of pro-inflammatory cytokines (TNFα, IL-12p40 and IL-6) (A and B). TLR9 signaling from a distinct population of endosomes leads recruitment of IRF and induction of type I IFN (IFNα, IFNβ). One model suggests that this specialized compartment is simply early endosomes (A). Two other compartments capable of type I IFN induction have been described, and it remains unclear whether these three compartments are, in fact, distinct. The AP-3 complex regulates TLR9 trafficking to mature lysosome related organelles (LROs), compartments distinct from endosomes and lysosomes and capable of initiating type I interferon signaling (B). Second, a compartment for DNA-immune complex (DNA-IC)-dependent IFNα signaling requires components of the autophagy pathway through a mechanism termed LC3 associated phagocytosis (LAP). DNA-IC compartments mature using solely the LAP pathway and not the AP-3 dependent pathway (C). In contrast, CpG also utilizes autophagy pathways (mediated by ATG5 and ATG7) but also requires AP-3 for type I IFN signaling. While much of characterization of these compartments has focused on TLR9, it is likely that TLR7 populates similarly diverse and specialized endosomes.
Paper: Trafficking of endosomal Toll-like receptors. Bettina L. Lee, et al. Trends Cell Biol. ;24(6):360-369. PMC4037363, Figure 3
Pathway figure: Trafficking of endosomal Toll-like receptors
